Type: protein
Organism: Homo sapiens

Curated causal relations that act on it:
SRC (Proto-oncogene tyrosine-protein kinase Src) acts, with unknown effect, on [this protein] by phosphorylation at Tyr734 (KDNDSHVyAVIEDTM).
  Evidence (PMID 14739293; Homo sapiens): Phosphorylation of gp140 and p80 are mediated by Src family kinases at multiple Tyr residues including Tyr(734).

Regulated entity: CDCP1
Identifier: Q9H5V8
Protein name: CUB domain-containing protein 1